BNI1-related protein 1 (BNR1, UniProt P40450)

Organism: Saccharomyces cerevisiae S288C

Regulation:
GTP-binding protein RHO1 activates (+) BNI1-related protein 1
Cell division control protein 42 activates (+) BNI1-related protein 1

Function:
Formin; nucleates the formation of linear actin filaments; involved in cell processes such as budding and mitotic spindle orientation which require the formation of polarized actin cables; activity is regulated by Hof1p and by Bud14p-Kel1p-Kel2p complex; functionally redundant with BNI1. - Yeast Genome